MNXR104867: threo-isohomocitrate dehydrogenase

Reaction: NADH + CO2 + 2-oxohexanedioic acid = Threo-isohomocitrate + NAD(+)
Not balanced or not checked.
Compounds:
- NADH (MNXM10; chebi:57945), C21H27N7O14P2, charge -2, SMILES NC(=O)C1=CN([C@@H]2O[C@H](COP(=O)([O-])OP(=O)([O-])OC[C@H]3O[C@@H](N4C=NC5=C4N=CN=C5N)[C@H](O)[C@@H]3O)[C@@H](O)[C@H]2O)C=CC1
- CO2 (MNXM13; chebi:16526), CO2, charge 0, SMILES O=C=O
- 2-oxohexanedioic acid (MNXM6073; biggM:ohexa)
- Threo-isohomocitrate (MNXM7808; biggM:ihcit_T)
- NAD(+) (MNXM8; chebi:57540), C21H26N7O14P2, charge -1, SMILES NC(=O)C1=CC=C[N+]([C@@H]2O[C@H](COP(=O)([O-])OP(=O)([O-])OC[C@H]3O[C@@H](N4C=NC5=C4N=CN=C5N)[C@H](O)[C@@H]3O)[C@@H](O)[C@H]2O)=C1

The same reaction in each source database:
- BiGG TIHCD: CO2 CO2 + Nicotinamide adenine dinucleotide - reduced + 2-oxohexanedioic acid = Nicotinamide adenine dinucleotide + Threo-isohomocitrate
- ModelSEED rxn10612 (threo-isohomocitrate dehydrogenase; TIHCD): NAD + threo-isohomocitrate = NADH + CO2 + 2-oxohexanedioic acid
